MNXR202232: reaction in the MetaNetX namespace

Reaction: H(+) (MNXM1) + NADP(+) (MNXM5) + 5-methyl-UDP (MNXM83408) = 5-methyl-UTP (MNXM737487) + NAD(+) (MNXM8)
Mass and charge balanced.
Compounds:
- H(+) (MNXM1; mnx:PROTON), H, charge 1, SMILES [H+]
- NADP(+) (MNXM5; chebi:58349), C21H25N7O17P3, charge -3, SMILES NC(=O)C1=CC=C[N+]([C@@H]2O[C@H](COP(=O)([O-])OP(=O)([O-])OC[C@H]3O[C@@H](N4C=NC5=C4N=CN=C5N)[C@H](OP(=O)([O-])[O-])[C@@H]3O)[C@@H](O)[C@H]2O)=C1
- 5-methyl-UDP (MNXM83408; chebi:61417), C10H13N2O12P2, charge -3, SMILES CC1=CN([C@@H]2O[C@H](COP(=O)([O-])OP(=O)([O-])[O-])[C@@H](O)[C@H]2O)C(=O)NC1=O
- 5-methyl-UTP (MNXM737487; chebi:63527), C10H13N2O15P3, charge -4, SMILES CC1=CN([C@@H]2O[C@H](COP(=O)([O-])OP(=O)([O-])OP(=O)([O-])[O-])[C@@H](O)[C@H]2O)C(=O)NC1=O
- NAD(+) (MNXM8; chebi:57540), C21H26N7O14P2, charge -1, SMILES NC(=O)C1=CC=C[N+]([C@@H]2O[C@H](COP(=O)([O-])OP(=O)([O-])OC[C@H]3O[C@@H](N4C=NC5=C4N=CN=C5N)[C@H](O)[C@@H]3O)[C@@H](O)[C@H]2O)=C1

The same reaction in each source database:
- Rhea 75159: 5-methyl-UTP + NAD(+) = 5-methyl-UDP + NADP(+) + H(+)
